RHEA:63352: octadecanoyl-CoA + 2 reduced [2Fe-2S]-[ferredoxin] + O2 + 2 H(+) = (9Z)-octadecenoyl-CoA + 2 oxidized [2Fe-2S]-[ferredoxin] + 2 H2O

Left side:
- octadecanoyl-CoA [stearoyl-CoA(4−)]: CHEBI:57394; formula C39H66N7O17P3S, charge -4; SMILES CCCCCCCCCCCCCCCCCC(=O)SCCNC(=O)CCNC(=O)[C@H](O)C(C)(C)COP(=O)([O-])OP(=O)([O-])OC[C@H]1O[C@@H](n2cnc3c(N)ncnc32)[C@H](O)[C@@H]1OP(=O)([O-])[O-]
- O2 [dioxygen]: CHEBI:15379; formula O2, charge 0; SMILES O=O
- 2 x reduced [2Fe-2S]-[ferredoxin]: GENERIC:10001; reactive part [2Fe-2S](1+) (CHEBI:33738)
- 2 x H(+) [hydron]: CHEBI:15378; formula H, charge 1; SMILES [H+]
Right side:
- (9Z)-octadecenoyl-CoA [oleoyl-CoA(4−)]: CHEBI:57387; formula C39H64N7O17P3S, charge -4; SMILES CCCCCCCC/C=C\CCCCCCCC(=O)SCCNC(=O)CCNC(=O)[C@H](O)C(C)(C)COP(=O)([O-])OP(=O)([O-])OC[C@H]1O[C@@H](n2cnc3c(N)ncnc32)[C@H](O)[C@@H]1OP(=O)([O-])[O-]
- 2 x oxidized [2Fe-2S]-[ferredoxin]: GENERIC:10000; reactive part [2Fe-2S](2+) (CHEBI:33737)
- 2 x H2O [water]: CHEBI:15377; formula H2O, charge 0; SMILES O
Reaction SMILES (left to right): CCCCCCCCCCCCCCCCCC(=O)SCCNC(=O)CCNC(=O)[C@H](O)C(C)(C)COP(=O)([O-])OP(=O)([O-])OC[C@H]1O[C@@H](N2C=NC3=C2N=CN=C3N)[C@H](O)[C@@H]1OP(=O)([O-])[O-].S1[Fe]S[Fe+]1.S1[Fe]S[Fe+]1.O=O.[H+].[H+]>>CCCCCCCC/C=C\CCCCCCCC(=O)SCCNC(=O)CCNC(=O)[C@H](O)C(C)(C)COP(=O)([O-])OP(=O)([O-])OC[C@H]1O[C@@H](N2C=NC3=C2N=CN=C3N)[C@H](O)[C@@H]1OP(=O)([O-])[O-].S1[Fe+]S[Fe+]1.S1[Fe+]S[Fe+]1.[H]O[H].[H]O[H]
Status: approved, chemically balanced.
Specific form of: octadecanoyl-CoA + AH2 + O2 = (9Z)-octadecenoyl-CoA + A + 2 H2O (RHEA:25416)

Literature: PMID:14167617, PMID:17087501
